AminoAcids SelenocysteineMetabolism in an unnamed organism
Subsystem of plata_orig_xml (BioModels MODEL2408040005), a genome-scale metabolic model of an unnamed organism. It holds 5 reactions and 6 genes.

1. Serine-tRNA ligase, EC 6.1.1.11
   ATP + L_Serine + tRNA_SeCys => AMP + Diphosphate + L Seryl tRNA Sec  (cytoplasm)
   Genes: (PF07_0073) or (PFL0770w)

2. PSTK, EC 2.7.1.164
   ATP + L Seryl tRNA Sec <=> ADP + psertrna_sec  (cytoplasm)
   Genes: PFA0185w

3. Selenocysteine synthase, EC 2.9.1.1
   H2O + Selenophosphate + psertrna_sec => 2 Phosphate + sectrna  (cytoplasm)
   Genes: (PFL0255c) and (PFF1425w)

4. Serine-tRNA ligase, EC 6.1.1.11
   ATP + L_Serine + tRNA_Ser => AMP + Diphosphate + L Seryl tRNA Ser  (cytoplasm)
   Genes: (PF07_0073) or (PFL0770w)

5. selenide, water dikinase, EC 2.7.9.3
   ATP + H2O + Selenide => AMP + Phosphate + Selenophosphate  (cytoplasm)
   Genes: PFI0505c